# matrix metalloproteinase-10 (stromelysin 2)
KEGG ortholog K01396
Symbol: MMP10
EC: 3.4.24.22

Functional classification:
  KEGG Orthology (KO) > Brite Hierarchies > Protein families: metabolism > Peptidases
  Enzymes > 3. Hydrolases > 3.4  Acting on peptide bonds (peptidases) > 3.4.24  Metalloendopeptidases > 3.4.24.22  stromelysin 2
  Peptidases > Metallo Peptidases > Family M10

Genes in model organisms:
  Homo sapiens (human): MMP10
  Mus musculus (house mouse): Mmp10
  Rattus norvegicus (rat): Mmp10

References:
  Amalinei C et al. Biology of metalloproteinases. Rom J Morphol Embryol 48:323-34 (2007)
